A lipid-related gene of Macaca mulatta (LIPID MAPS Proteome Database).

GO function: sulfuric ester hydrolase activity (IEA)
Domains: Alkaline phosphatase-like, alpha/beta/alpha; Alkaline-phosphatase-like, core domain; Sulfatase; Sulfatase, conserved site

This is ARSE, arylsulfatase E (chondrodysplasia punctata 1) (Macaca mulatta).